Pathway figure: Antigen capture, processing, and presentation by dendritic cells
Paper: Dendritic Cell Therapy in Immuno-Oncology: A Potentially Key Component of Anti-Cancer Immunotherapies. Emilia Marta Marchelek, et al. Cancers (Basel). 2026 Jan;18(1). PMC12785138, F3
Candidate Homo sapiens genes, from OCR of the figure and alias matching: CD4, TH, CD86, CD80, CD28

Caption: Antigen capture, processing, and presentation by dendritic cells. Dendritic cells have the capacity to present both endo- and exogenous antigens, thereby enabling immune surveillance against extracellular and intracellular factors. During the exogenous antigen presentation, major histocompatibility complex class II (MHC II) molecules are assembled in the endoplasmic reticulum (ER) in association with the invariant chain containing the class II-associated invariant chain peptide (CLIP) and form late endosomes. Dendritic cells can internalize exogenous antigens through selective phagocytosis, macropinocytosis, or receptor-mediated endocytosis. Antigen-transporting primary endosomes fuse with MHC II-marked late endosomes where the proteolytic degradation of the engulfed cargo occurs. Exchange of CLIP for peptides generated from processed antigens is mediated by HLA-DM, resulting in stable MHC II-peptide complexes that are, eventually, delivered to the cell membrane for presentation to CD4+ T helper (Th) cells. In the endogenous pathway, in contrast, cytosolic proteins are degraded by the proteasome and the resulting peptides are transported into the ER via transporter associated with antigen processing (TAP) and loaded onto MHC I proteins. The complex, then, is transported to the cell surface to be recognized by CD8+ cytotoxic T (Tc) cells. In both cases, effective T cell activation requires additional costimulatory signaling like CD80/86-CD28 connection. The figure was created with Biorender.com
